phensuximide
Mus musculus, Comparative Toxicogenomics Database, MeSH C100129

Effects on cell and tissue processes:
- phensuximide inhibits the reaction [[9-cis-retinal results in increased cellular response to high light intensity] which results in increased cell death], in Photoreceptor Cells, Cell Line (PMID 24519941)
